Complex: AMPK complex, alpha1-beta2-gamma3 variant
Organism: Homo sapiens
Complex Portal accession: CPX-5841
Also called: AMPK complex; AMP-activated protein kinase complex
Assembly: Heterotrimer

Energy sensor serine/threonine kinase that plays a key role in regulating cellular energy metabolism. Energy stress manifests as a drop in the ratio of adenosine triphosphate (ATP) to AMP/ADP, which activates AMPK's kinase activity, allowing it to upregulate ATP-generating catabolic pathways and to reduce energy-consuming catabolic pathways and cellular programs: inhibits protein, carbohydrate and lipid biosynthesis, as well as cell growth and proliferation. AMPK acts via direct phosphorylation of metabolic enzymes, and by longer-term effects via phosphorylation of transcription regulators.

Properties: Heterotrimer consisting of a catalytic alpha-subunit (PRKAA1 or PRKAA2), a scaffolding beta-subunit (PRKAB1 or PRKAB2) and a regulatory gamma-subunit (PRKAG1, PRKAG2 or PRKAG3) subunits. The beta scaffolding subunit mediates AMPK assembly by bridging alpha and gamma subunits. Alterations in AMP/ATP ratio are sensed by the gamma subunit through four cystathionine beta-synthase (CBS) motifs forming three AMP binding sites, two of which are exchangeable with ATP. The alpha catalytic subunit contains an N-terminal Ser/Thr kinase domain (KD), a putative autoinhibitory domain (AID) and a C-terminal region required for beta subunit binding. AMPK is activated (approximately 1000-fold) via phosphorylation of a conserved threonine in the activation loop of the KD by upstream protein kinases. Binding of AMP to the non-catalytic gamma subunit results in allosteric activation, inducing phosphorylation on Thr-183 of the alpha subunit.

Gene Ontology: AMP-activated protein kinase activity (GO:0004679); ATP binding (GO:0005524); nucleotide-activated protein kinase complex (GO:0031588); AMP binding (GO:0016208)

Components:
PRKAB2 (5'-AMP-activated protein kinase subunit beta-2, UniProt O43741), 1 copy
PRKAA1 (5'-AMP-activated protein kinase catalytic subunit alpha-1, UniProt Q13131), 1 copy
PRKAG3 (5'-AMP-activated protein kinase subunit gamma-3, UniProt Q9UGI9), 1 copy

EC: 2.7.11.1
Rhea reactions: RHEA:46608
Reactome: R-HSA-6805467, R-HSA-380961
ChEMBL targets: CHEMBL4106162
hu.MAP: huMAP3_01652.1
Evidence: biological system reconstruction evidence based on paralogy evidence used in manual assertion (ECO:0005546)
References: PMID 25412657, PMID 30423971